# FMN regulon

Organism: Escherichia coli str. K-12 substr. MG1655
Source: RegPrecise 3
Regulator type: RNA regulatory element
Size: 1 genes in 1 operons
Method: comparative genomics reconstruction; positions are relative to the first gene's start codon

Regulated operons:
- ribB. Element: CGATTCTGTCGGGCA... at -105 (score 123.5). Genes: ribB (b3041): 3,4-dihydroxy-2-butanone 4-phosphate synthase.

Biological process: Riboflavin biosynthesis
Effector: Flavin mononucleotide
Regulator family: RF00050
Regulog: FMN - Enterobacteriales
